Hematologic Neoplasms
Organism: Homo sapiens
Source: DisGeNet, disease

Members (95):
ABCB1, ACD, ANKRD26, BLM, BRCA1, BRCA2, BRIP1, CALR, CBL, CEBPA, CSF1R, CSF3R, CTC1, DDX41, DKC1, DOCK8, ELANE, ERCC4, ETV6, FANCA, FANCB, FANCC, FANCD2, FANCE, FANCF, FANCG, FANCI, FANCL, FANCM, FAS, GATA1, GATA2, GBA1, HAX1, HSPA5, IDH1, IDH2, ITK, JAGN1, JAK2, LIG4, MAD2L2, MLH1, MPL, MSH2, MSH6, NAF1, NBN, NF1, NHP2
NOP10, PALB2, PARN, PAX5, PMS2, PON1, PRF1, PTPN11, RAD51C, RPL11, RPL15, RPL23, RPL26, RPL27, RPL31, RPL35A, RPL36, RPL5, RPS10, RPS15, RPS17, RPS19, RPS24, RPS26, RPS27, RPS27A, RPS28, RPS29, RPS7, RTEL1, RUNX1, SAMD9L, SBDS, SH2B3, SH2D1A, SLX4, STAT3, STN1, TERT, TINF2, TP53, TSR2, UBE2T, WRAP53, XRCC2